Organism: Sphingopyxis alaskensis (strain DSM 13593 / LMG 18877 / RB2256) (Sphingomonas alaskensis)

Sub-pathway: L-isoleucine from 2-oxobutanoate
Step 2 of 4: Ketol-acid reductoisomerase (NADP(+)), gene ilvC (Sala_1472), UniProt Q1GT37, EC 1.1.1.86
  (2R)-2,3-dihydroxy-3-methylbutanoate + NADP(+) = (2S)-2-acetolactate + NADPH + H(+) [RHEA:22068]
  (2R,3R)-2,3-dihydroxy-3-methylpentanoate + NADP(+) = (S)-2-ethyl-2-hydroxy-3-oxobutanoate + NADPH + H(+) [RHEA:13493]
  Cofactors: Mg(2+)
  Function: Involved in the biosynthesis of branched-chain amino acids (BCAA). Catalyzes an alkyl-migration followed by a ketol-acid reduction of (S)-2-acetolactate (S2AL) to yield (R)-2,3-dihydroxy-isovalerate. In the isomerase reaction, S2AL is rearranged via a Mg-dependent methyl migration to produce 3-hydroxy-3-methyl-2-ketobutyrate (HMKB). In the reductase reaction, this 2-ketoacid undergoes a metal-dependent reduction by NADPH to yield (R)-2,3-dihydroxy-isovalerate.
  Evidence for the pathway: by sequence model
Step 3 of 4: Dihydroxy-acid dehydratase, gene ilvD (Sala_1189), UniProt Q1GTW7, EC 4.2.1.9
  (2R)-2,3-dihydroxy-3-methylbutanoate => 3-methyl-2-oxobutanoate + H2O [RHEA:24809]
  (2R,3R)-2,3-dihydroxy-3-methylpentanoate => (S)-3-methyl-2-oxopentanoate + H2O [RHEA:27694]
  Cofactors: [2Fe-2S] cluster, Mg(2+)
  Function: Functions in the biosynthesis of branched-chain amino acids. Catalyzes the dehydration of (2R,3R)-2,3-dihydroxy-3-methylpentanoate (2,3-dihydroxy-3-methylvalerate) into 2-oxo-3-methylpentanoate (2-oxo-3-methylvalerate) and of (2R)-2,3-dihydroxy-3-methylbutanoate (2,3-dihydroxyisovalerate) into 2-oxo-3-methylbutanoate (2-oxoisovalerate), the penultimate precursor to L-isoleucine and L-valine, respectively.
  Evidence for the pathway: by sequence model

Pathway: L-isoleucine biosynthesis (amino-acid biosynthesis) in Sphingopyxis alaskensis (strain DSM 13593 / LMG 18877 / RB2256) (Sphingomonas alaskensis).
